PPP1R11 (protein phosphatase 1, regulatory (inhibitor) subunit 11)
Signalling relations curated in SPIKE. Organism: Homo sapiens.

- Interacts with: PPP1CB (Y2H) [PMID 17145710, 17353931]